# PLXNA2
Organism: Gallus gallus

Ligands in cell-cell communication lists:
SEMA3A (Semaphorin-3A): listed by ConnectomeDB2025; inferred from the human pair; PMID 11239433, 23104057
SEMA3B: listed by ConnectomeDB2025; inferred from the human pair; PMID 25335892
SEMA3F: listed by ConnectomeDB2025; inferred from the human pair; PMID 11239433
SEMA5A: listed by ConnectomeDB2025; inferred from the human pair; PMID 25313870
SEMA6A: listed by ConnectomeDB2025; inferred from the human pair; PMID 18327254, 25335892
SEMA6B: listed by ConnectomeDB2025; PMID 25209245